Glycolysis/Gluconeogenesis in Escherichia coli O139:H28 str. E24377A
Subsystem of iEcE24377_1341, a genome-scale metabolic model of Escherichia coli O139:H28 str. E24377A. It holds 22 reactions and 32 genes.

1. Enolase, EC 4.2.1.11
   D-Glycerate 2-phosphate <=> H2O + Phosphoenolpyruvate  (cytosol)
   Genes: eno

2. Pyruvate kinase, EC 2.7.1.40
   ADP + H+ + Phosphoenolpyruvate => ATP + Pyruvate  (cytosol)
   Genes: pykA or pykF

3. Pyruvate dehydrogenase, EC 1.8.1.4, 1.2.1.51, 1.2.4.1, 2.3.1.12
   Coenzyme A + Nicotinamide adenine dinucleotide + Pyruvate => Acetyl-CoA + CO2 + Nicotinamide adenine dinucleotide - reduced  (cytosol)
   Genes: aceE and aceF and lpdA

4. Phosphoenolpyruvate synthase, EC 2.7.9.2
   ATP + H2O + Pyruvate => AMP + 2 H+ + Phosphoenolpyruvate + Phosphate  (cytosol)
   Genes: ppsA

5. Glucose-1-phosphatase, EC 3.1.3.10
   D-Glucose 1-phosphate + H2O => D-Glucose + Phosphate  (periplasm)
   Genes: agp

6. Phosphoglycerate mutase, EC 5.4.2.1, 5.4.2.11, 5.4.2.12
   D-Glycerate 2-phosphate <=> 3-Phospho-D-glycerate  (cytosol)
   Genes: gpmI or EcE24377A_4995 or gpmA

7. Phosphoglycerate kinase, EC 2.7.2.3
   3-Phospho-D-glycerate + ATP <=> 3-Phospho-D-glyceroyl phosphate + ADP  (cytosol)
   Genes: pgk

8. Glyceraldehyde-3-phosphate dehydrogenase, EC 1.2.1.12, 1.2.1.59
   Glyceraldehyde 3-phosphate + Nicotinamide adenine dinucleotide + Phosphate <=> 3-Phospho-D-glyceroyl phosphate + H+ + Nicotinamide adenine dinucleotide - reduced  (cytosol)
   Genes: gapA

9. Fructose 6-phosphate aldolase, EC 4.1.2
   D-Fructose 6-phosphate <=> Dihydroxyacetone + Glyceraldehyde 3-phosphate  (cytosol)
   Genes: fsaA or fsaB

10. Fructose-bisphosphate aldolase, EC 4.1.2.13
   D-Fructose 1,6-bisphosphate <=> Dihydroxyacetone phosphate + Glyceraldehyde 3-phosphate  (cytosol)
   Genes: fbaB or EcE24377A_1997 or fbaA

11. Triose-phosphate isomerase, EC 5.3.1.1
   Dihydroxyacetone phosphate <=> Glyceraldehyde 3-phosphate  (cytosol)
   Genes: tpiA

12. Glucose-6-phosphate phosphatase, EC 3.1.3.9, 3.1.3.58
   D-Glucose 6-phosphate + H2O => D-Glucose + Phosphate  (cytosol)
   Genes: supH

13. Hexokinase (D-glucose:ATP), EC 2.7.1.1, 2.7.1.2
   ATP + D-Glucose => ADP + D-Glucose 6-phosphate + H+  (cytosol)
   Genes: glk

14. Glucose-6-phosphate isomerase, EC 5.3.1.9
   D-Glucose 6-phosphate <=> D-Fructose 6-phosphate  (cytosol)
   Genes: pgi

15. Phosphofructokinase, EC 2.7.1.11
   ATP + D-Fructose 6-phosphate => ADP + D-Fructose 1,6-bisphosphate + H+  (cytosol)
   Genes: pfkA or pfkB

16. Fructose-bisphosphatase, EC 3.1.3.11
   D-Fructose 1,6-bisphosphate + H2O => D-Fructose 6-phosphate + Phosphate  (cytosol)
   Genes: glpX or fbp or glpX1

17. 1,4-alpha-glucan branching enzyme (glycogen -> bglycogen), EC 2.4.1.18
   Glycogen => Branching glycogen  (cytosol)
   Genes: glgB

18. Glycogen phosphorylase, EC 2.4.1.1
   Branching glycogen + Phosphate => D-Glucose 1-phosphate  (cytosol)
   Genes: malP

19. Glucose-1-phosphate adenylyltransferase, EC 2.7.7.27
   ATP + D-Glucose 1-phosphate + H+ => ADPglucose + Diphosphate  (cytosol)
   Genes: glgC

20. Glycogen synthase (ADPGlc), EC 2.4.1.21
   ADPglucose => ADP + Glycogen + H+  (cytosol)
   Genes: glgA

21. Glycogen phosphorylase
   Glycogen + Phosphate => D-Glucose 1-phosphate  (cytosol)
   Genes: malP

22. Glycogen debranching enzyme (bglycogen -> glycogen), EC 2.4.1.18
   Branching glycogen => Glycogen  (cytosol)
   Genes: glgX